FR 144420
Mus musculus, Comparative Toxicogenomics Database, MeSH C094368

Effects on cell and tissue processes:
- [FR 144420 results in increased abundance of Nitric Oxide] which results in increased apoptotic DNA fragmentation, in Spleen, T-Lymphocytes, Cells, Cultured (PMID 8905408)
- [FR 144420 results in increased abundance of Nitric Oxide] which results in increased apoptotic process, in Spleen, T-Lymphocytes, Cells, Cultured (PMID 8905408)
